HCG4B (Homo sapiens): relations recorded in Comparative Toxicogenomics Database

HCG4B is affected by 2,3,7,8-tetrachlorodibenzodioxine [PMID 21296121]; 4,4'-sulfonyldiphenol [PMID 31601247]; S-(1,2-dichlorovinyl)-L-cysteine [PMID 35811015]; benzo[a]pyrene [PMID 27901495]; bisphenol A [PMID 31601247]; butanal [PMID 26079696]; fulvestrant [PMID 31601247]; lipopolysaccharide [PMID 35811015]; malathion [PMID 37047231].